The flowchart illustrating the procedure of bottom-up GGM algorithm using a group of pathway genes and all regulatory genes or a subset of regulatory genes that are significantly altered under experimental condition
Bottom-up GGM algorithm for constructing multilayered hierarchical gene regulatory networks that govern biological pathways or processes. Sapna Kumari, et al. BMC Bioinformatics. 2016;17:132. PMC4797117, F4

Possible Homo sapiens genes, matched automatically to the figure's text: ZNF92, TF, TFG, YES1
